2,6-dinitrotoluene degradation

Organisms with evidence: Comamonas sp. JS765
Source: MetaCyc
The source copy stores no step order; order and directions below are inferred from shared metabolites.

Identifier: PWY-5643
Pathway class: Dinitrotoluene Degradation
Expected taxonomic range: Bacteria

Reaction steps:
1. 2,6-dinitrotoluene + oxygen + NADH => 3-methyl-4-nitrocatechol + nitrite + NAD+ (EC 1.14.12.23; RXN-8825)
   enzyme: 2,6-dinitrotoluene 1,2-dioxygenase [Comamonas sp. JS765], encoded by nbzAb (Q8RTL5) + nbzAd (Q8RTL3) + nbzAc (Q8RTL4); cofactors: a Rieske [2Fe-2S] iron-sulfur cluster, FAD
   enzyme: 2,6-dinitrotoluene dioxygenase, gene not recorded
   enzyme: 2,6-dinitrotoluene dioxygenase [Comamonas sp. JS765], encoded by nbzAa
2. 3-methyl-4-nitrocatechol + oxygen => H+ + 2-hydroxy-5-nitro-6-oxohepta-2,4-dienoate (RXN-8826)
   enzyme: 3-methyl-4-nitrocatechol 2,3-dioxygenase, gene not recorded
3. 2-hydroxy-5-nitro-6-oxohepta-2,4-dienoate + H2O => H+ + 2-hydroxy-5-nitropenta-2,4-dienoate + acetate (RXN-8827)
   enzyme: 2-hydroxy-5-nitro-6-oxohepta-2,4-dienoate hydrolase, gene not recorded

Genes (4): nbzAb, nbzAd, nbzAc, nbzAa
